outer membrane protein
KEGG ortholog K12340
Symbol: tolC, bepC, cyaE, raxC, sapF, rsaF, hasF

[Pathways]
beta-Lactam resistance (map01501)
Cationic antimicrobial peptide (CAMP) resistance (map01503)
Two-component system (map02020)
Bacterial secretion system (map03070)
Plant-pathogen interaction (map04626)
Pertussis (map05133)

[Modules]
Pertussis pathogenicity signature, T1SS (M00575)
Multidrug resistance, efflux pump AcrEF-TolC (M00696)
Multidrug resistance, efflux pump MdtEF-TolC (M00697)

[Functional classification]
KEGG Orthology (KO) > Brite Hierarchies > Protein families: signaling and cellular processes > Transporters
KEGG Orthology (KO) > Brite Hierarchies > Protein families: signaling and cellular processes > Secretion system
KEGG Orthology (KO) > Brite Hierarchies > Protein families: signaling and cellular processes > Antimicrobial resistance genes
Transporters > Other transporters > Pores ion channels
Secretion system > Type I secretion system > alpha-Hemolysin/cyclolysin transporter
Secretion system > Type I secretion system > RTX toxin transporter
Secretion system > Type I secretion system > Multiple protein transporter
Secretion system > Type I secretion system > RaxAB-RaxC type I secretion system protein
Antimicrobial resistance genes > Gene sets > Multipdrug resistance modules > Multidrug resistance, efflux pump AcrEF-TolC
Antimicrobial resistance genes > Gene sets > Multipdrug resistance modules > Multidrug resistance, efflux pump MdtEF-TolC

[Genes in model organisms]
Escherichia coli K-12 MG1655: tolC
Pseudomonas aeruginosa PAO1: PA4144, PA4592, PA4974

[Cross-references]
COG: COG1538
TC: 1.B.17 2.A.6.2 3.A.1.110

[References]
Koronakis V et al. Crystal structure of the bacterial membrane protein TolC central to multidrug efflux and protein export. Nature 405:914-9 (2000) doi:10.1038/35016007
Bina JE and Mekalanos JJ. Vibrio cholerae tolC is required for bile resistance and colonization. Infect Immun 69:4681-5 (2001) doi:10.1128/IAI.69.7.4681-4685.2001
Posadas DM et al. The TolC homologue of Brucella suis is involved in resistance to antimicrobial compounds and virulence. Infect Immun 75:379-89 (2007) doi:10.1128/IAI.01349-06
Glaser P et al. Secretion of cyclolysin, the calmodulin-sensitive adenylate cyclase-haemolysin bifunctional protein of Bordetella pertussis. EMBO J 7:3997-4004 (1988) PMID:2905265
da Silva FG et al. Bacterial genes involved in type I secretion and sulfation are required to elicit the rice Xa21-mediated innate immune response. Mol Plant Microbe Interact 17:593-601 (2004) doi:10.1094/MPMI.2004.17.6.593
Thompson SA et al. Campylobacter fetus surface layer proteins are transported by a type I secretion system. J Bacteriol 180:6450-8 (1998) PMID:9851986
Toporowski MC et al. Two outer membrane proteins are required for maximal type I secretion of the Caulobacter crescentus S-layer protein. J Bacteriol 186:8000-9 (2004) doi:10.1128/JB.186.23.8000-8009.2004
Binet R and Wandersman C. Cloning of the Serratia marcescens hasF gene encoding the Has ABC exporter outer membrane component: a TolC analogue. Mol Microbiol 22:265-73 (1996) PMID:8930911
